MNXR154953: Transport of Taurodeoxycholate

Reaction: H(+) (MNXM1) [side 1] + ADP (MNXM40333) [side 1] + taurodeoxycholate (MNXM9132) [side 2] + phosphate (MNXM9) [side 1] = ATP (MNXM3) [side 1] + taurodeoxycholate (MNXM9132) [side 1] + H2O (WATER) [side 1]
Mass and charge balanced. Transport between compartments.
Compounds:
- H(+) (MNXM1; mnx:PROTON), H, charge 1, SMILES [H+]
- ADP (MNXM40333; chebi:456216), C10H12N5O10P2, charge -3, SMILES NC1=NC=NC2=C1N=CN2[C@@H]1O[C@H](COP(=O)([O-])OP(=O)([O-])[O-])[C@@H](O)[C@H]1O
- taurodeoxycholate (MNXM9132; chebi:36261), C26H44NO6S, charge -1, SMILES C[C@H](CCC(=O)NCCS(=O)(=O)[O-])[C@H]1CC[C@H]2[C@@H]3CC[C@@H]4C[C@H](O)CC[C@]4(C)[C@H]3C[C@H](O)[C@]12C
- phosphate (MNXM9; chebi:43474), HO4P, charge -2, SMILES [H]OP(=O)([O-])[O-]
- ATP (MNXM3; chebi:30616), C10H12N5O13P3, charge -4, SMILES NC1=NC=NC2=C1N=CN2[C@@H]1O[C@H](COP(=O)([O-])OP(=O)([O-])OP(=O)([O-])[O-])[C@@H](O)[C@H]1O
- H2O (WATER; mnx:WATER), H2O, charge 0, SMILES [H]O[H]

The same reaction in each source database:
- BiGG C05463t1 (Transport of Taurodeoxycholate): ADP C10H12N5O10P2 [cytosol] + H+ [cytosol] + Phosphate [cytosol] + Taurodeoxycholate [extracellular] = ATP C10H12N5O13P3 [cytosol] + H2O H2O [cytosol] + Taurodeoxycholate [cytosol]
- VMH C05463t1: Water [cytosol] + ATP [cytosol] + Taurodeoxycholic acid [cytosol] => h [cytosol] + ADP [cytosol] + hydrogenphosphate [cytosol] + Taurodeoxycholic acid [extracellular]
